Analysis of long non-coding RNAs and mRNAs in harvested kiwifruit in response to the yeast antagonist, Wickerhamomyces anomalus
Analysis of long non-coding RNAs and mRNAs in harvested kiwifruit in response to the yeast antagonist, Wickerhamomyces anomalus. Qianhua Zhao, et al. Comput Struct Biotechnol J. 2021;19:5589-5599. PMC8601023, F4

Target genes involved in cysteine and methionine metabolism and glutathione metabolism (A), calcium signaling pathway (B). In the rectangular box are the lncRNAs involved in the pathway and the predicted target genes.
